Text mining of the figure suggests these Homo sapiens genes: LRP6, LRP5, CTNNB1, APC, LEF1
Text mining of the figure suggests these Mus musculus genes: Lrp6, Lrp5, Ctnnb1, Apc, Lef1

Caption: β-Catenin plays two main functions in the cell. a β-Catenin interacts with Cadherins at the internal site of the membrane and links them to the actin cytoskeleton together with α-catenin. b Cytoplasmic β-catenin plays an effector role in the canonical Wnt pathway. In the absence of WNT ligands, β-catenin is phosphorylated by GSK3α/β and subsequently degraded in the proteasome. Upon Wnt stimulation of a Frizzled receptor, Dishevelled (DVL) recruits AXIN to the LRP5/6 co-receptor, β-catenin is stabilized, enters the nucleus, and activates LEF1/TCF transcription factors
Paper: Physiological Role of β-Catenin/TCF Signaling in Neurons of the Adult Brain. Marta B. Wisniewska. Neurochem Res. 2013 Jun;38(6):1144-1155. PMC3653035, F1
Pathway figure: Beta-Catenin plays two main functions in the cell
